Organism: Roseiflexus sp. (strain RS-1)

Sub-pathway: (S)-dihydroorotate from bicarbonate
Step 2 of 3: Aspartate carbamoyltransferase catalytic subunit, gene pyrB (RoseRS_2863), UniProt A5UX78, EC 2.1.3.2
  carbamoyl phosphate + L-aspartate = N-carbamoyl-L-aspartate + phosphate + H(+) [RHEA:20013]
  Evidence for the pathway: by sequence model

Sub-pathway: orotate from (S)-dihydroorotate (quinone route)
Step 1 of 1: Dihydroorotate dehydrogenase (quinone), gene pyrD (RoseRS_2860), UniProt A5UX75, EC 1.3.5.2
  (S)-dihydroorotate + a quinone = orotate + a quinol [RHEA:30187]
  Cofactors: FMN
  Location: Cell membrane; Peripheral membrane protein
  Evidence for the pathway: by sequence model

Sub-pathway: UMP from orotate
Step 2 of 2: Orotidine 5'-phosphate decarboxylase, gene pyrF (RoseRS_0190), UniProt A5UPS3, EC 4.1.1.23
  orotidine 5'-phosphate + H(+) = UMP + CO2 [RHEA:11596]
  Evidence for the pathway: by sequence model

Pathway: UMP biosynthesis via de novo pathway (pyrimidine metabolism) in Roseiflexus sp. (strain RS-1).
